Synthetic pathway to pyrazolo[4,3-e][1,2,4]triazine acyclonucleosides
Synthesis, Structural Characterization, and Biological Activity of New Pyrazolo[4,3-e][1,2,4]triazine Acyclonucleosides. Mariusz Mojzych, et al. Molecules. 2020 Jan;25(1):221. PMC6982861, S1

Automatic matches of the figure's words to Homo sapiens gene names (unchecked): NF2, RUNX1T1
